MNXR200689: reaction in the MetaNetX namespace

Reaction: Man9GlcNAc[extracellular [side 1] = Man9GlcNAc[periplasm] [side 2]
Mass and charge balanced. Transport between compartments.

The same reaction in each source database:
- MetaCyc TRANS-RXN-1547: Man9GlcNAc[extracellular [outside] => Man9GlcNAc[periplasm] [inside]
